Critical evaluation of risk to reward ratio of quercetin supplementation for COVID‐19 and associated comorbid conditions
A critical evaluation of risk to reward ratio of quercetin supplementation for COVID‐19 and associated comorbid conditions. Anil Pawar, et al. Phytother Res. 2022 Apr 8 ;36(6):2394-2415. PMC9111035, F4

Anti‐adipogenesis activity of quercetin. Quercetin exerts a suppressive effect on fat accumulation by activating HSL which converts TGs to FFAs. Moreover, it also stimulates the expression of UCP1 to increase energy expenditure, an important player in the anti‐obesity phenomenon. Furthermore, quercetin also restricts pre‐adipocyte differentiation, adipogenesis, and inflammation by inhibiting MAPK mediated signaling and its downstream factors like PPARγ and CREB. Quercetin opposes the anti‐apoptotic effect of ERK1/2 signaling to promote apoptosis in mature adipocytes and thereby displays its anti‐obesity potential. Furthermore, quercetin also increases cholesterol efflux from macrophages to prevent foam cell formation via activation of the PPARγ‐ABCA1 pathway and thereby lowers the risk of atherosclerosis. ABCA1, ATP‐binding cassette transporter A1; AC, adenylyl cyclase; Bcl‐2, B‐cell lymphoma 2; cAMP, cyclic adenosine monophosphate; CREB, CCAAT/enhancer‐binding protein; DG, diglycerides; ERK, extracellular‐signal‐regulated kinase; FFAs, free fatty acids; HSL, hormone‐sensitive lipase; IR, insulin receptor; LEP‐R, leptin receptor; MAPK, mitogen‐activated protein kinase; MEK, ERK kinase; MG, monoglycerides; PGC1 α, peroxisome proliferator‐activated receptor gamma coactivator 1‐α; PKA, protein kinase A; PPARγ, peroxisome proliferator‐activated receptor γ; TGs, triglycerides; UCP1, uncoupling protein 1

Possible Homo sapiens genes, matched automatically to the figure's text: ABCA1, UCP1, TG
Possible Mus musculus genes, matched automatically to the figure's text: Abca1, ac, Ucp1, Tg
